EC 2.5.1.54: 3-deoxy-7-phosphoheptulonate synthase (BRENDA) (part 6 of 6)
Reaction: phosphoenolpyruvate + D-erythrose 4-phosphate + H2O = 3-deoxy-D-arabino-hept-2-ulosonate 7-phospate + phosphate

Wu, W.B.; Guo, X.L.; Zhang, M.L.; Huang, Q.G.; Qi, F.; Huang, J.Z. Enhancement of L-phenylalanine production in Escherichia coli by heterologous expression of Vitreoscilla hemoglobin (2018), Biotechnol. Appl. Biochem., 65, 476-483 .
Organisms: Escherichia coli, Escherichia coli K12
Protein: aroF (P00888) [Escherichia coli, Escherichia coli K12]
Function: metabolism (the enzyme is involved in L-phenylalanine biosynthesis pathway) [Escherichia coli]
Application: synthesis (synthesis of L-phenylalanine (an important amino acid that is widely used in the production of food flavors and pharmaceuticals) by engineered Escherichia coli. Coexpression of Vitreoscilla hemoglobin gene, driven by a tac promoter, with the genes encoding 3-deoxy-D-arabinoheptulosonate-7-phosphate synthetase (aroF) and feedback-resistant chorismate mutase/prephenate dehydratase (pheAfbr), leads to increased productivity of L-phenylalanine and decreased demand for aeration by Escherichia coli CICC10245) [Escherichia coli]
Names used: 3-deoxy-D-arabinoheptulosonate-7-phosphate synthetase [Escherichia coli]; aroF [Escherichia coli]

Pratap, S.; Dev, A.; Kumar, V.; Yadav, R.; Narwal, M.; Tomar, S.; Kumar, P. Structure of chorismate mutase-like domain of DAHPS from Bacillus subtilis complexed with novel inhibitor reveals conformational plasticity of active site (2017), Sci. Rep., 7, 6364 .
Organisms: Bacillus subtilis, Bacillus subtilis 168
Protein: aroA (P39912) (bifunctional enzyme, catalyzes reactions of EC 2.5.1.54 and EC 5.4.99.5) [Bacillus subtilis, Bacillus subtilis 168]
Crystal structure: structure of N-terminal domain AroQ in complex with citrate and chlorogenic acid at 1.9 A and 1.8 A resolution, respectively. Helix H2' undergoes uncoiling at the first turn and increases the mobility of loop L1'. The side chains of Arg45, Phe46, Arg52 and Lys76 undergo conformational changes, which may play an important role in DAHPS regulation by the formation of the domain-domain interface. Chlorogenic acid binds with a higher affinity than chorismate [Bacillus subtilis]
Names used: AroA [Bacillus subtilis]

Zhao, H.; Gao, H.; Ji, K.; Yan, B.; Li, Q.; Mo, S.; Zheng, M.; Ou, Q.; Wu, B.; Li, N.; Jiang, C. Isolation and biochemical characterization of a metagenome-derived 3-deoxy-D-arabino-heptulosonate-7-phosphate synthase gene from subtropical marine mangrove wetland sediments (2019), AMB Express, 9, 19 .
Organisms: uncultured bacterium
Protein: A0A482F152 (metagenomic library from subtropical marine mangrove sediment)
Substrates and products: phosphoenolpyruvate + D-erythrose 4-phosphate + H2O -> 3-deoxy-D-arabino-hept-2-ulosonate 7-phosphate + phosphate
Metals and ions: Ba2+ (presence of Ba2+ stimulates the activity by more than 300%); Ca2+ (presence of Ca2+ stimulates the activity by more than 300%); Mn2+ (presence of Mn2+ stimulates the activity by more than 250%, Mn2+ is liganded by residues C36, H206, E232, and D243); not stimulating: Zn2+, Mg2+
KM: 0.0196 mM for phosphoenolpyruvate (pH 8.0, 40°C)
kcat: 17.3 s-1 for phosphoenolpyruvate (pH 8.0, 40°C)
kcat/KM: 880 mM-1 s-1 for phosphoenolpyruvate (pH 8.0, 40°C)
Subunits: x * 37000, SDS-PAGE
pH optimum: 8
pH range: 7.3-8.5 (more than 60% of maximum activity)
Temperature optimum: 40 °C
Temperature range: 30-47 °C (more than 60% of maximum activity)
Crystal structure: molecular modeling of structure. The monomeric structure of Aro1A is a (beta/alpha)8 barrel structure. Phosphoenolpyruvate combines with residues R60, Q116, S119, K141, and R171 through eight hydrogen bonds. D-erythrose 4-phosphate combines with residues R60, K65, Q116, S119, K141, and R171 through nine hydrogen bonds
Cloning: expression in Escherichia coli
Names used: Aro1A; Dax1

Balachandran, N.; Heimhalt, M.; Liuni, P.; To, F.; Wilson, D.J.; Junop, M.S.; Berti, P.J. Potent inhibition of 3-deoxy-D-arabinoheptulosonate-7-phosphate (DAHP) synthase by DAHP oxime, a phosphate group mimic (2016), Biochemistry, 55, 6617-6629 .
Organisms: Escherichia coli
Protein: C3TIE2 (isoform DAHPS(Phe))
Substrates and products: kinetic mechanism is rapid equilibrium sequential ordered ter ter, with the essential divalent metal ion, Mn2+, binding first, followed by phosphoenolpyruvate and D-erythrose 4-phosphate; phosphoenolpyruvate + D-erythrose 4-phosphate + H2O -> 3-deoxy-D-arabino-hept-2-ulosonate 7-phosphate + phosphate
Metals and ions: Mn2+ (required, Km value 0.0055 mM for rapid equilibrium assumption)
Inhibitors (-): 3-deoxy-D-arabinoheptulosonate-7-phosphate oxime (binding is competitive with respect to all three substrates.The oxime functional group, combined with two crystallographic waters, binds at the same location in the catalytic center as the phosphate group of the tetrahedral intermediate. DAHP oxime binds to only one subunit of each tight dimer)
Ki: 0.0015 mM for 3-deoxy-D-arabinoheptulosonate-7-phosphate oxime (pH 7., 25°C)
KM: 0.015 mM for D-erythrose 4-phosphate (pH 7.5, 25°C); 0.14 mM for phosphoenolpyruvate (pH 7.5, 25°C)
kcat: 16.4 s-1 for phosphoenolpyruvate (pH 7.5, 25°C)
Crystal structure: in complex with inhibitor 3-deoxy-D-arabinoheptulosonate-7-phosphate oxime
Names used: AroG

Balachandran, N.; To, F.; Berti, P.J. Linear free energy relationship analysis of transition state mimicry by 3-deoxy-D-arabino-heptulosonate-7-phosphate (DAHP) oxime, a DAHP synthase inhibitor and phosphate mimic (2017), Biochemistry, 56, 592-601 .
Organisms: Escherichia coli
Protein: C3TIE2 (isoform DAHPS(Phe))
Inhibitors (-): 3-deoxy-D-arabinoheptulosonate-7-phosphate oxime (inhibitor shows a good correlation between transition state stabilization and inhibition. DAHP oxime is mimicking the first irreversible transition state of the DAHP synthase reaction, presumably phosphate departure from the tetrahedral intermediate)

Sterritt, O.; Lang, E.; Kessans, S.; Ryan, T.; Demeler, B.; Jameson, G.; Parker, E. Structural and functional characterisation of the entry point to pyocyanin biosynthesis in Pseudomonas aeruginosa defines a new 3-deoxy-D-arabino-heptulosonate 7-phosphate synthase subclass (2018), Biosci. Rep., 38, BSR20181605 .
Organisms: Pseudomonas aeruginosa, Pseudomonas aeruginosa DSM 22644
Protein: phzC (G3XCJ9) [Pseudomonas aeruginosa, Pseudomonas aeruginosa DSM 22644]
Substrates and products: phosphoenolpyruvate + D-erythrose 4-phosphate + H2O -> 3-deoxy-D-arabino-hept-2-ulosonate 7-phosphate + phosphate [Pseudomonas aeruginosa, Pseudomonas aeruginosa DSM 22644]
Metals and ions: Co2+ [Pseudomonas aeruginosa]
KM: 0.016 mM for D-erythrose 4-phosphate (pH 7.5, 37°C, presence of Co2+) [Pseudomonas aeruginosa]; 0.017 mM for phosphoenolpyruvate (pH 7.5, 37°C, presence of Co2+) [Pseudomonas aeruginosa]
kcat: 19.8 s-1 for D-erythrose 4-phosphate (pH 7.5, 37°C, presence of Co2+) [Pseudomonas aeruginosa]
kcat/KM: 1160 mM-1 s-1 for D-erythrose 4-phosphate (pH 7.5, 37°C, presence of Co2+) [Pseudomonas aeruginosa]; 1240 mM-1 s-1 for phosphoenolpyruvate (pH 7.5, 37°C, presence of Co2+) [Pseudomonas aeruginosa]
pH optimum: 7.5 [Pseudomonas aeruginosa]
pH range: 6.5-7.5 [Pseudomonas aeruginosa]
Temperature optimum: 45 °C [Pseudomonas aeruginosa]
Temperature range: 35-50 °C [Pseudomonas aeruginosa]
Crystal structure: structure of type II DAH7PS, encoded by phzC as part of the duplicated phenazine biosynthetic cluster, to 2.7 A resolution, space group C2221 with two DAH7PS chains present in the asymmetric unit [Pseudomonas aeruginosa]
Names used: DAH7PS [Pseudomonas aeruginosa]; phzC [Pseudomonas aeruginosa]

de Lima, L.A.; Ventorim, R.Z.; de Andrade Bianchini, I.; de Queiroz, M.V.; Fietto, L.G.; da Silveira, W.B. Obtainment, selection and characterization of a mutant strain of Kluyveromyces marxianus that displays improved production of 2-phenylethanol and enhanced DAHP synthase activity (2020), J. Appl. Microbiol., 130, 878-890 .
Organisms: Kluyveromyces marxianus, Kluyveromyces marxianus CCT 7735
Variants: loss of 81 N-terminal amino acid resiudes leads to more flexibility in global terms of structure and a higher degree of compaction. A strain carrying the mutant shows an increased 2-phenylethanol production [Kluyveromyces marxianus]
Application: synthesis (a strain carrying a mutant protein lacking 81 N-terminal amino acids shows an increased 2-phenylethanol production) [Kluyveromyces marxianus]
Names used: Aro4 [Kluyveromyces marxianus]

Cui, D.; Deng, A.; Bai, H.; Yang, Z.; Liang, Y.; Liu, Z.; Qiu, Q.; Wang, L.; Liu, S.; Zhang, Y.; Shi, Y.; Qi, J.; Wen, T. Molecular basis for feedback inhibition of tyrosine-regulated 3-deoxy-D-arabino-heptulosonate-7-phosphate synthase from Escherichia coli (2019), J. Struct. Biol., 206, 322-334 .
Organisms: Escherichia coli, Escherichia coli K12
Protein: aroF (P00888) (isoform is Tyr-sensitive) [Escherichia coli, Escherichia coli K12]
Inhibitors (-): L-tyrosine [Escherichia coli]
Variants: I213P (overexpression of variant leads to less decrease in the accumulation of phenylalanine than overexpression of wild-type) [Escherichia coli]; N8A (overexpression of variant leads to less decrease in the accumulation of phenylalanine than overexpression of wild-type) [Escherichia coli]; P148A (overexpression of variant leads to less decrease in the accumulation of phenylalanine than overexpression of wild-type) [Escherichia coli]; Q152A (overexpression of variant leads to higher accumulation of phenylalanine) [Escherichia coli]; S181A (overexpression of variant leads to higher accumulation of phenylalanine) [Escherichia coli]
Subunits: dimer (2 * 38800, calculated from sequence) [Escherichia coli]
Molecular weight: 77000 Da (sedimentation velocity data, apo protein) [Escherichia coli]; 78000 Da (sedimentation velocity data, in complex with tyrosine) [Escherichia coli]
Crystal structure: structures of apo form and complex with the inhibitor tyrosine at 2.5 and 2.0 A resolutions, respectively. DAHPS(Tyr) has a typical (beta/alpha)8 TIM barrel, which is decorated with an N-terminal extension and an antiparallel beta sheet. Inhibitor tyrosine binds at a cavity formed by residues of helices alpha3, alpha4, strands beta6a, beta6b and the adjacent loops, and directly interacts with residues P148, Q152, S181, I213 and N8*. Conformational changes of residues P148, Q152 and I213 initiate a transmission pathway to propagate the allosteric signal from the tyrosine-binding site to the active site [Escherichia coli]
Names used: DAHPS(Tyr) [Escherichia coli]